4-O-oxalyl-L-threonate (cpd24089) in ModelSEED biochemistry

formula C6H6O8, charge -2, mass 208.0; SMILES O=C([O-])C(=O)OCC(O)C(O)C(=O)[O-]; InChIKey ABFIJCKNMGMYAX-UHFFFAOYSA-L

MetaCyc CPD-13911

Formed in:
- H2O + 3,4-cyclic oxalyl theronolactone => H+ + 4-O-oxalyl-L-threonate (rxn23221)
Consumed in:
- H2O + 4-O-oxalyl-L-threonate <=> H+ + Oxalate + Threonate (rxn23222)